Candidate Homo sapiens genes, from OCR of the figure and alias matching: CDK1, CCNA1, CDC25C, BORA, PLK1, ATR, ATM, WEE1, PIN1, CDK4
Candidate Mus musculus genes, from OCR of the figure and alias matching: Cdk1, Ccna1, Cdc25c, Bora, Plk1, Atr, Atm, Wee1, Pin1, Cdk4

Caption: Illustration of CDC25C regulation (Green arrows indicate the enhancement effects and red indicator lines indicate the inhibitory effect). This illustration characterizes the role and activity of CDC25C in regulating the cell cycle. CDC25C and 14-3-3 protein chelate together in the cytoplasm during the interphase, and PP1 can dephosphorylate CDC25C, which can induce the releases of CDC25C in the cytoplasm in the prophase. Then CDC25C activates CDK1 to further promote the nuclear location of cyclin B1/CDK1 to initiate mitosis. In the G2/M phase, CDC25C and the cyclin B1/CDK1 complex constitutes the activation loop as the most important factor in the initiation of M phase transition and the activity of CDC25C is positively regulated by PLK1 and Aurora A. When DNA damage occurs, CHK1/CHK2, Wee1/MYT1 negatively regulates the activity of cyclin B1/CDK1 and degrades CDC25C. CDC25C is also involved in p53-mediated cell cycle arrest (other proteins including P21, P38/MAPK, PIN1/PP2A and P53 can also involve in G2/M arrest). PTX-2 can induce CDC25C phosphorylation by activating ERK-JNK pathway and decrease the level of cyclin B1-CDK1
Paper: The role of CDC25C in cell cycle regulation and clinical cancer therapy: a systematic review. Kai Liu, et al. Cancer Cell Int. 2020;20:213. PMC7268735, F1
Pathway figure: Illustration of CDC25C regulation (Green arrows indicate the enhancement effects and red indicator lines indicate the inhibitory effect)
